Organism: Helicobacter pylori (strain J99 / ATCC 700824) (Campylobacter pylori J99)

Member: Cysteine desulfurase IscS, gene iscS (jhp_0206), UniProt Q9ZML2, EC 2.8.1.7
  (sulfur carrier)-H + L-cysteine = (sulfur carrier)-SH + L-alanine [RHEA:43892]
  Cofactors: pyridoxal 5'-phosphate
  Location: Cytoplasm
  Evidence for the pathway: by sequence model

Pathway: iron-sulfur cluster biosynthesis (cofactor biosynthesis) in Helicobacter pylori (strain J99 / ATCC 700824) (Campylobacter pylori J99).
